# RCH2NHR':oxygen oxidoreductase (deaminating)
KEGG reaction R11354

## Equation
RCH2NHR' + H2O + Oxygen <=> Aldehyde + R'NH2 + Hydrogen peroxide

## Compounds
* H2O (C00001, H2O)
* Oxygen (C00007, O2)
* Hydrogen peroxide (C00027, H2O2)
* Aldehyde (C00071, CHOR)
* RCH2NHR' (C21299, CH3N(R1)(R2))
* R'NH2 (C21300, NH2R)

## Enzymes
* monoamine oxidase (EC 1.4.3.4)

## Orthologs
* monoamine oxidase (MAO, aofH, K00274): human MAOA, MAOB

## Comment
* general reaction
